Pathway figure: Proposed pathways linking oxidative stress and AR
Paper: Association between oxidative balance score and allergic rhinitis in American adults: a cross-sectional study. Yanhua Tian, et al. Front Nutr. 2025;12(NA). PMC12509687, F1
Possible Homo sapiens genes, matched automatically to the figure's text: TSLP, SOD3, SOD1, TXNIP, KEAP1

Caption: Proposed pathways linking oxidative stress and AR. Adapted from (11), licensed under CC BY 4.0. (a) Allergic sensitization and re-exposure trigger inflammatory responses. (b) Excessive reactive oxygen species (ROS: superoxide anion, O₂−; hydrogen peroxide, H₂O₂) activate oxidative stress signaling, particularly the NF-κB pathway, while Nrf2 mediates antioxidant defense. (c) Oxidative stress disrupts sinonasal epithelial barrier integrity, thereby enhancing allergen penetration and allergic inflammation. Created with BioRender.com
